Pathway figure: Pathways of steroid hormone synthesis, metabolism and tissue sensitivity to HRT (Kelemen et al., 2008; Pasqualini and Chetrite, 2005; Masson et al., 2010) MiRNA's predicted to target steroidogenic or metabolizing enzymes are encased in blue
Paper: Hormone replacement therapy dependent changes in breast cancer‐related gene expression in breast tissue of healthy postmenopausal women,  . Anieta M. Sieuwerts, et al. Mol Oncol. 2011 Dec;5(6):504-516. PMC5528323, Figure 6
Text mining of the figure suggests these Homo sapiens genes: ERBB2, EGFR, SULF1, CRYZ, CYP17A1, CYP19A1, CYP1A2, COMT, CYP3A4, HSD17B1, CYP1B1, GSTA1, CDC20, CCNE1, PGR, AR, ESR1, CTSD, CCNE2

Caption: Pathways of steroid hormone synthesis, metabolism and tissue sensitivity to HRT (Kelemen et al., 2008; Pasqualini and Chetrite, 2005; Masson et al., 2010) MiRNA's predicted to target steroidogenic or metabolizing enzymes are encased in blue. Genes measured as either up‐ or down‐regulated in our current study after a specific hormone replacement therapy are marked by colored circles. The effects exerted by [E2+NETA] are depicted in green, the effects exerted by [E2] in red, and the effects exerted by [T] in gray. a) Steroid hormone biosynthesis: Cytochrome P450 17A1 (CYP17A1) catalyzes the conversion of pregnenolone and progesterone to the hormones dehydroepidandrosterone (DHEA) and androstenedione, respectively, which are further metabolized to estrone (E1) and 17β‐estradiol (E2) by CYP19A1 (aromatase). Androgen conversion to estrogen in adipose tissue by CYP19A1 is an important source of bioactive endogenous estrogens among postmenopausal women. Hydroxysteroid dehydrogenase 3ß1 (HSD3ß1) catalyzes the interconversion of pregnenolone and progesterone and of DHEA and androstenedione, whereas HSD17β1 catalyzes the conversion between androstenedione or testosterone and E1 or E2, respectively. The availability of HSD17β1 is regulated by a number of miRNAs, which are inhibited both by [E2+NETA] and [E2]. b) Estrogen metabolism: The ‘sulfatase pathway’ converts stored estrogen sulfates into the bioactive unconjugated E1 and sulfotransferases convert estrogens into the biologically inactive estrogen sulfates. The CYP‐family of enzymes consists of a cluster of enzymes that function in the oxidative metabolic activation and deactivation of compounds including several steroid hormones. E1 and E2 undergo 2‐hydroxylation by the CYP1A1, CYP1A2 and CYP3A4 enzymes and 4‐hydroxylation by CYP1B1. Catecholestrogens are deactivated by catechol‐O‐methyltransferase (COMT). UDP‐glucuronosyltransferase 1A1 (UGT1A1), crystallin zeta, quinone reductase (CRYZ), glutathione S‐transferase alpha 1 (GSTA1) and sulfotransferases (SULT1/2) are detoxifying enzymes that convert endogenous substrates to inactive metabolites. CRYZ is inhibited by miRNA‐186 and ‐21, which are negatively regulated by [E2+NETA], potentially resulting in an accumulation of catechol estrogen quinines, which are potential initiators of breast cancer. c) Progesterone metabolism: Aldo–ketoreductase family 1 member C4 (AKR1C4) catalyzes the conversion of progesterone and androstenedione to their corresponding alcohols. d) Gene transcription: Progesterone, testosterone and E2 bind to their respective nuclear receptor proteins, progesterone receptor (PGR), androgen receptor (AR) and estrogen receptor alpha (ESR1), and activate genes with corresponding responsive elements resulting in gene expression of genes with such responsive elements. The expression of PGRA/B is up‐regulated by [E2], whereas those of ESR1 and of AR are down‐regulated by [E2+NETA]. e) Growth factor receptors and cell division: Two genes encoding membrane bound receptors, EGFR (alternatively symbolized as HER1) and ERBB2 (HER2), both considered being breast cancer oncogenes, are down‐regulated by [E2+NETA], whereas a number of kinases and cell‐division cycle genes, such as CDK1, CDC20 and CCNE2, are up‐regulated by [E2+NETA] or, in the case of CCNE1 by [E2]. In contrast, CTSD, which encodes cathepsin D and which is often used as a breast cancer tumor marker (Cavalieri et al., 2006), is down‐regulated by [E2+NETA]. (For interpretation of the references to colour in this figure legend, the reader is referred to the web version of this article.)
